NtcA regulon
Thermosynechococcus elongatus BP-1, RegPrecise 3

Biological process: Nitrogen assimilation
Effector: 2-oxoglutarate
Regulator family: CRP
Regulog: NtcA - Cyanobacteria
Regulator type: Transcription factor
Regulation mode: activator
Size: 27 genes in 14 operons
Method: comparative genomics reconstruction; positions are relative to the first gene's start codon

Regulated operons:
Operon gifB
  Site: TGTTAAATTAGATACA at -175 (score 4.4)
  gifB: Glutamine synthetase inactivating factor IF17
Operon amt1
  Site: TGTATAACGTGATACA at -190 (score 4.4)
  amt1: ammonium transporter
Operon SYNPCC7002_A0076
  Site: AGTATTGGATATTACA at -63 (score 4.1)
  SYNPCC7002_A0076 (tsr2448): hypothetical protein
Operon SYNPCC7002_A2395
  Site: TGTAGTTGAGTTTACA at -85 (score 4.3)
  SYNPCC7002_A2395 (tlr1468): hypothetical protein
Operon tlr0194-SYNPCC7002_A1954
  Site: TGTAACCTATCTTACA at -111 (score 4.2)
  tlr0194: hypothetical protein
  SYNPCC7002_A1954 (tlr0195): putative two-component sensor histidine kinase
Operon glnB
  Site: TGTAGCTATTGCTACA at -80 (score 5.1)
  glnB (tll0591): nitrogen regulatory protein P-II
Operon nirA-nrtA-nrtB-nrtC-tlr1353-nrtD-narB
  Site: AGTAGCAAAATTTACA at -82 (score 4.6)
  nirA (tlr1349): Nitrite reductase, ferredoxin dependent
  nrtA (tlr1350): Nitrate/nitrite ABC transporter, substrate-binding protein
  nrtB (tlr1351): Nitrate/nitrite ABC transporter, permease protein
  nrtC (tlr1352): Nitrate/nitrite ABC transporter, ATP-binding protein 1
  tlr1353: putative transposase
  nrtD (tlr1354): Nitrate/nitrite ABC transporter, ATP-binding protein 2
  narB (tlr1355): Nitrate reductase
Operon nrrA
  Site: AGTATTATTCGTTACG at -138 (score 4)
  nrrA (tlr1330): Transcriptional regulator, OmpR family
Operon ntcB
  Site: TGTATCAATCAACACA at -122 (score 3.9)
  ntcB: Nitrogen assimilation transcriptional activator, LysR family
Operon isiA
  Site: AGTTTCTGGAAATACA at -195 (score 3.8)
  isiA: Iron-stress chlorophyll-binding protein
Operon ndhF-ndhD-cupA
  Site: GGTAACTTTTGCTATG at -220 (score 3.6)
  ndhF: NAD(P)H dehydrogenase subunit (EC 1.6.99.5)
  ndhD: NAD(P)H-quinone oxidoreductase (EC 1.6.5.-)
  cupA (tlr0906): Carbon dioxide hydration protein
Operon trxQ
  Site: AGTAGCAATGACAACA at -130 (score 4)
  trxQ (tlr2286): Thioredoxin
Operon gifB
  Site: TGTTAAATTAGATACA at -146 (score 4.4)
  gifB: Glutamine synthetase inactivating factor IF17
Operon urtA-urtB-urtC-urtD-urtE
  Site: TGTAGCCTAGCATACA at -81 (score 4)
  urtA (tlr1120): Urea ABC transporter, substrate-binding protein
  urtB (tlr1121): Urea ABC transporter, permease protein 1
  urtC (tlr1122): Urea ABC transporter, permease protein 2
  urtD (tlr1123): Urea ABC transporter, ATP-binding protein 1
  urtE (tlr1124): Urea ABC transporter, ATP-binding protein 2
